Possible Homo sapiens genes, matched automatically to the figure's text: NAMA, MTOR, MYC, EZH2, KDM3A, KDM6A, KDM4C, GLS

Caption: Epigenetic processes control metabolic pathways. Ac CoA: acetyl coenzyme A; ADP: adenosine diphosphate; Akt: alpha serine/threonine-protein kinase; α-KG: alpha-ketoglutarate; ATP: adenosine triphosphate; DNMTs: DNA methyltransferases; EZH2: enhancer of zeste homolog 2; FADH2: flavin adenine dinucleotide; G9A: euchromatic histone-lysine N-methyltransferase 2; GLS: glutaminase; GLUT: glucose transporter; HDAC: histone deacetylase; HAT: histone acetyltransferase; 2-HG: 2-hydroxyglutarate; HIF-1α: hypoxia-inducible factor subunit alpha; HMT: histone methyltransferase; HK: hexokinase; JHDMs: JmjC-domain-containing histone demethylases; KDM: lysine demethylase; LDHA: lactate dehydrogenase A; LncRNA: long non coding RNA; Met: Methionine; Myc: avian myelocytomatosis viral oncogene homolog; miRNA: microRNA; mTOR: mammalian target of rapamycin; NADH: nicotinamide adenine dinucleotide; N5-MTHF: 5-Methyltetrahydrofolate; OXPHOX: oxidative phosphorylation; 3-PG: 3-phosphoglycerate; PGK: phosphoglycerate kinase; PI3K: phosphoinositide 3-kinases; PK: pyruvate kinase; PPP: pentose phosphate pathway; SAM: S-adenosylmethionine; Ser: serine; SIRT: sirtuin; TCA cycle: tricarboxylic acid cycle; TETs: ten eleven translocation enzymes; THF: tetrahydrofolate; TSG: tumor suppressor gene.
Paper: Epigenomic and Metabolomic Integration Reveals Dynamic Metabolic Regulation in Bladder Cancer. Alba Loras, et al. Cancers (Basel). 2021 Jun;13(11):2719. PMC8198168, F2
Pathway figure: Epigenomic and Metabolomic Integration Reveals Dynamic Metabolic Regulation in Bladder Cancer
